Pathway figure: A model of cooperation between the Ssp1 and Spc1 pathways during osmotic stress
Paper: Ssp1 Promotes Actin Depolymerization and Is Involved in Stress Response and New End Take-Off Control in Fission Yeast. Ivan Rupes̆, et al. Mol Biol Cell. 1999 May;10(5):1495-1510. PMC25317, Figure 9
Automatic matches of the figure's words to Homo sapiens gene names (unchecked): ACTC1, ACTB, ACTG1, ACTA1, ACTA2, ACTG2

Caption: A model of cooperation between the Ssp1 and Spc1 pathways during osmotic stress. Osmotic stress promotes recruitment of the Ssp1 kinase at the plasma membrane, which in turn stimulates actin reorganization. At the same time the stress signal activates the Spc1 MAP kinase pathway, resulting in increased expression of stress-response genes. One of the consequences is stimulation of the glycerol biosynthesis pathway. Both Spc1 and Ssp1 pathways contribute to the osmotic stress adaptation process. Once the balance is reestablished, Ssp1 is released from the plasma membrane.
